# KdgR regulon

Organism: Vibrio parahaemolyticus RIMD 2210633
Source: RegPrecise 3
Regulator type: Transcription factor
Regulation mode: repressor (activator)
Size: 12 genes in 6 operons
Method: comparative genomics reconstruction; positions are relative to the first gene's start codon

Regulated operons:
Operon kduD-ygjV-kdgF-spiX
  Sites: TTTTAAAATGCCTTTTCAAAA at -194 (score 5.6); TTTTAAAACGCCTTTTCAAAA at -121 (score 5.8)
  kduD (VPA0077): 2-deoxy-D-gluconate 3-dehydrogenase (EC 1.1.1.125)
  ygjV (VPA0078): Permease of the major facilitator superfamily
  kdgF (VPA0079): Putative pectin degradation protein
  spiX (VPA0080): predicted 4-deoxy-L-threo-5-hexosulose-uronate ketol-isomerase (EC 5.3.1.17)
Operon kdgK-eda
  Site: AAATGAACCGTTGTTTTATTT at -82 (score 5.4)
  kdgK (VPA0082): 2-dehydro-3-deoxygluconate kinase (EC 2.7.1.45)
  eda (VPA0083): 2-dehydro-3-deoxyphosphogluconate aldolase (EC 4.1.2.14)
Operon kdgM-pelX
  Sites: AATTAAAACACCGTTTTAAAG at -110 (score 5.4); AAATAAAATGGTGTTTCAAAA at -20 (score 5.5)
  kdgM (VPA0085): Oligogalacturonate-specific porin protein KdgM
  pelX (VPA0086): Exopolygalacturonate lyase (EC 4.2.2.9)
Operon kdgR
  Sites: TTTTGAAAAGGCGTTTTAAAA at -140 (score 5.8); TTTTGAAAAGGCATTTTAAAA at -67 (score 5.5)
  kdgR (VPA0076): 2-keto-3-deoxygluconate regulator KdgR
Operon togX1-ogl
  Sites: AAATGAACCGTTGTTTTGATT at -93 (score 5.5); AATTAAAACAGCGTTTCGAGG at -29 (score 5.1)
  togX1 (VPA0087): predicted oligogalacturonate transporter
  ogl (VPA0088): Oligogalacturonate lyase (EC 4.2.2.6)
Operon togX2
  Sites: TTTTGAAACACCATTTTATTT at -130 (score 5.2); CTTTAAAACGGTGTTTTAATT at -40 (score 5.2)
  togX2 (VPA0084): predicted oligogalacturonate transporter

Biological process: Pectin and polygalacturonate utlization
Effector: 2-keto-3-deoxygluconate
Regulator family: IclR
Regulator locus tag: VPA0076
Regulog: KdgR - Vibrionales
